A biochemical reaction

## Equation
Sucrose + H2O <=> D-Fructose + D-Glucose

## Compounds
- H2O (C00001, H2O)
- D-Glucose (C00031, C6H12O6)
- Sucrose (C00089, C12H22O11)
- D-Fructose (C00095, C6H12O6)

## Substrate-product pairs
- Sucrose / D-Fructose (RC00028)
- D-Glucose / Sucrose (RC00077)

## Pathways
- Galactose metabolism (map00052)
- Starch and sucrose metabolism (map00500)
- Metabolic pathways (map01100)
- Biosynthesis of secondary metabolites (map01110)

Name of this reaction: sucrose glucohydrolase
KEGG reaction R00801

## Enzymes
- oligo-1,6-glucosidase (EC 3.2.1.10)
- alpha-glucosidase (EC 3.2.1.20)
- beta-fructofuranosidase (EC 3.2.1.26)
- sucrose alpha-glucosidase (EC 3.2.1.48)

## Orthologs
- oligo-1,6-glucosidase (IMA, malL, K01182): budding yeast MAL32, IMA1, MAL12, IMA3, IMA5, IMA4, IMA2
- alpha-glucosidase (malZ, K01187): Arabidopsis AT5G11720; E. coli malZ
- beta-fructofuranosidase (INV, sacA, K01193): budding yeast SUC2; Arabidopsis ATBETAFRUCT4, FRUCT5, AT1G62660, cwINV4, CWINV5, ATBFRUCT1, CWINV2, cwINV6
- sucrase-isomaltase (SI, K01203): human SI
- maltase-glucoamylase (MGAM, K12047): human MGAM, MGAM2
- lysosomal alpha-glucosidase (GAA, K12316): human GAA
- neutral alpha-glucosidase C (GANC, K12317): human GANC
- beta-fructofuranosidase (CINV, K28898): Arabidopsis A/N-InvD, CINV1, A/N-InvA, A/N-InvF, INVH, A/N-InvC, CINV2, A/N-InvB, INV-E

## Comment
- Same as: R06087
